Enzyme: pknG
Organism: Mycobacterium tuberculosis
Source: iPTMnet
Note: the organism is that of the substrates

Substrates (phosphorylation sites) (1):
- pknG (serine/threonine-protein kinase PknG): T63 (UniProt); PMID 19638631
